MNXR192343: violaxanthin de-epoxidase

Reaction: L-dehydroascorbate (MNXM1108063) + all-trans-zeaxanthin (MNXM1364630) + H2O (WATER) = all-trans-antheraxanthin (MNXM586) + L-ascorbate (MNXM727871)
Mass and charge balanced.

The same reaction in each source database:
- MetaCyc RXN-7985 (violaxanthin de-epoxidase; VDE; violaxanthin:ascorbate oxidoreductase): antheraxanthin + L-ascorbate => zeaxanthin + dehydroascorbate + H2O
- Rhea 21800: all-trans-antheraxanthin + L-ascorbate = all-trans-zeaxanthin + L-dehydroascorbate + H2O
